APLF: innate immunity interactions
Curated in InnateDB. Organism: Homo sapiens.

APP physically associates with APLF (physical association). protein array, PMID 21832049